Pathway figure: p38 in heart failure and cardiac arrhythmia
Paper: p38 MAPK Pathway in the Heart: New Insights in Health and Disease. Rafael Romero-Becerra, et al. Int J Mol Sci. 2020 Oct;21(19):7412. PMC7582802, F3
Candidate Homo sapiens genes, from OCR of the figure and alias matching: MAPK14, MAPK11, MAPK13, MAPK12, PPM1A, PPM1B, TNF, IL6, TNNC2, TNNC1, TNNI1, TNNI2, TNNI3, TNNT1, TNNT3, TNNT2, SLC8A1, GJA1, ATP2A2, PLN

Caption: p38 in heart failure and cardiac arrhythmia. p38 activation participates in the development of heart failure and cardiac arrhythmia through three main mechanisms: (A) Increased cardiac fibrosis by induction of TNF-α and IL-6 in cardiomyocytes, differentiation of fibroblasts, and induction of TGF-β in cardiac myofibroblasts; (B) Reduced cardiac contractility due to dephosphorylation of a-tropomyosin and troponin I via PP2C-α/PP2C-β; (C) Promotion of cardiac arrhythmias due to reduced expression and activity of SERCA2 (Atp2a2), increased expression of NCX1 (Ncx1) and Cx43 (Cnx43), and altered Cx43 phosphorylation, inducing cardiac contractile dysfunction and altered action potential propagation. ↑ increase, ↓ decrease.
